Gp6 (MGI:MGI:1889810)
Organism: Mus musculus
Type: Gene Ontology causal activity model

Annotated activities:
- Gp6 has collagen binding [PMID 27609517]
- Gp6 has collagen receptor activity [PMID 27609517]
- Gp6 acts causally upstream of or within collagen-activated tyrosine kinase receptor signaling pathway [PMID 28032533]
- Gp6 acts causally upstream of or within peptidyl-tyrosine phosphorylation [PMID 28032533]
- Gp6 acts causally upstream of or within platelet aggregation [PMID 28032533]
- Gp6 acts causally upstream of or within collagen-activated tyrosine kinase receptor signaling pathway (occurs in platelet) [PMID 27609517]
- Gp6 acts causally upstream of or within collagen-activated signaling pathway (occurs in platelet) [PMID 27609517]
Other statements:
- Gp6 (located in cell surface (part of platelet)) [PMID 28576878]
- Gp6 (located in cell surface) [PMID 28032533]
- Gp6 (located in plasma membrane) [PMID 10961879]